Model of TRAF3-dependent regulation of RIG-I signaling pathway by NS1/126-225
The C-Terminal Effector Domain of Non-Structural Protein 1 of Influenza A Virus Blocks IFN-β Production by Targeting TNF Receptor-Associated Factor 3. Wei Qian, et al. Front Immunol. 2017;8:779. PMC5494602, F9

Model of TRAF3-dependent regulation of RIG-I signaling pathway by NS1/126-225. Following IAV infection, RIG-I recognizes and binds 5′-triphosphate dsRNA to initiate host antiviral response. The NS1 protein of IAV inhibits host IFN responses either by sequestering viral dsRNA or by binding to RIG-I and TRIM25 or RIPLET proteins required for RIG-I activation. In addition, the NS1 C-terminal effector domain (AA126 to 225, NS1/126-225) associates with TRAF3 to remove the Lys63-polyubiquitin chains on TRAF3 and to disrupt the MAVS–TRAF3 complex. NS1/126-225 also increases the recruitment of IKKε to MAVS. This releases TRAF3 from the mitochondria, further decreasing the level of K63-linked ubiquitination of TRAF3 and impairing IRF3 phosphorylation. This results in a decreased level of IFN-β transcription.

Candidate Homo sapiens genes, from OCR of the figure and alias matching: CTD, MAVS, TRAF3, TBK1, IRF3, TRIM25, RNF135
